tabun
Cavia porcellus, Comparative Toxicogenomics Database, MeSH C009374

Tabun results in decreased activity of protein:
- ACHE (PMID 20433814)

Tabun results in increased expression of protein:
- ACHE (PMID 20919801)

Interactions in context:
- pralidoxime inhibits the reaction [tabun results in decreased activity of ACHE protein] (PMID 20433814)
